cis-4,5-Dihydroxycyclohexa-1(6),2-diene-1,2-dicarboxylate
KEGG compound C04783
Also called: Phthalate-4,5-cis-dihydrodiol

Properties
- Formula: C8H8O6
- Exact mass: 200.0321
- Mol weight: 200.15

Reactions
- Phthalate + Oxygen + NADH + H+ <=> cis-4,5-Dihydroxycyclohexa-1(6),2-diene-1,2-dicarboxylate + NAD+ (R03630, EC 1.14.12.7)
- cis-4,5-Dihydroxycyclohexa-1(6),2-diene-1,2-dicarboxylate + NAD+ <=> 4,5-Dihydroxyphthalate + NADH + H+ (R05275, EC 1.3.1.64)

Pathways
- Polycyclic aromatic hydrocarbon degradation (map00624)
- Metabolic pathways (map01100)
- Microbial metabolism in diverse environments (map01120)
- Degradation of aromatic compounds (map01220)

Modules
- Phthalate degradation, phthalate => protocatechuate (M00623)

Cross-references
- CAS: 130073-64-2
- PubChem: 7346
- NIKKAJI: J478.875C
